An enzyme

## Reaction
* S-adenosyl-L-methionine + 3-hydroxyanthranilate = S-adenosyl-L-homocysteine + 3-hydroxy-4-methylanthranilate

## Reactions in KEGG
* S-Adenosyl-L-methionine + 3-Hydroxyanthranilate <=> S-Adenosyl-L-homocysteine + 3-Hydroxy-4-methylanthranilate (R02667)

## Substrates
* S-adenosyl-L-methionine; 3-hydroxyanthranilate

## Products
* S-adenosyl-L-homocysteine; 3-hydroxy-4-methylanthranilate

Name of this enzyme: 3-hydroxyanthranilate 4-C-methyltransferase
EC 2.1.1.97
Class: Transferases > Transferring one-carbon groups > Methyltransferases
Systematic name: S-adenosyl-L-methionine:3-hydroxyanthranilate 4-C-methyltransferase
Also called: 3-hydroxyanthranilate 4-methyltransferase

## Comment
* Involved in the biosynthesis of the antibiotic actinomycin in Streptomyces antibioticus.

## History
* EC 2.1.1.97 created 1990

## References
* Fawaz F and Jones GH. Actinomycin synthesis in Streptomyces antibioticus. Purification and properties of a 3-hydroxyanthranilate 4-methyltransferase. J Biol Chem 263:4602-6 (1988) PMID:2450873
